MNXR182466: RXN-2205.d.araexp.L-ALPHA-ALANINE_PYRUVATE

Reaction: L-alanine (MNXM1105732) + 2-(5-methylsulfanyl)oxopentanoate (MNXM2791) = L-homomethionine (MNXM1371805) + pyruvate (MNXM23)
Mass and charge balanced.
Compounds:
- L-alanine (MNXM1105732; chebi:57972), C3H7NO2, charge 0, SMILES C[C@H]([NH3+])C(=O)[O-]
- 2-(5-methylsulfanyl)oxopentanoate (MNXM2791; chebi:58815), C6H9O3S, charge -1, SMILES CSCCCC(=O)C(=O)[O-]
- L-homomethionine (MNXM1371805; chebi:50708), C6H13NO2S, charge 0, SMILES CSCCC[C@H](N)C(=O)O
- pyruvate (MNXM23; chebi:15361), C3H3O3, charge -1, SMILES CC(=O)C(=O)[O-]
EC numbers: 2.6.1.-

The same reaction in each source database:
- ModelSEED rxn37768 (RXN-2205.d.araexp.L-ALPHA-ALANINE_PYRUVATE): L-Alanine + 2-Oxo-5-methylthiopentanoic acid = Pyruvate + Homomethionine
- ModelSEED rxn38840 (RXN-2205.c.riceexp.L-ALPHA-ALANINE_PYRUVATE): L-Alanine + 2-Oxo-5-methylthiopentanoic acid = Pyruvate + Homomethionine
